Source: MetaCyc pathway diagram

Processes:
1. 13-DPG => 2,3-diphospho-D-glycerate + H+
   catalysed by: PGAM-M; PGAM-B; BPGM
2. H2O + 2,3-diphospho-D-glycerate => phosphate + 2-phospho-D-glycerate
   catalysed by: multiple inositol polyphosphate phosphatase 1 [endoplasmic reticulum]
3. 2,3-diphospho-D-glycerate + a [protein]-L-histidine => 3-phospho-D-glycerate + a [protein]-Nπ-phospho-L-histidine

Pathway name: Rapoport-Luebering glycolytic shunt

Identifier: PWY-6405
